Acetyl-CoA biosynthesis in Shewanella sp. (strain ANA-3)

Class: Metabolic intermediate biosynthesis

Sub-pathway: acetyl-CoA from acetate
Step 1 of 2: Acetate kinase, gene ackA (Shewana3_1552), UniProt A0KVG7, EC 2.7.2.1
  acetate + ATP = acetyl phosphate + ADP [RHEA:11352]
  Cofactors: Mg(2+), Mn(2+)
  Location: Cytoplasm
  Evidence for the pathway: by sequence model
